Pathway figure: THAB Immunological Pathway as Protective Immune Response against Prion Diseases: An Insight for Prion Infection Therapy
Paper: THαβ Immunological Pathway as Protective Immune Response against Prion Diseases: An Insight for Prion Infection Therapy. Adam Tsou, et al. Viruses. 2022 Feb;14(2):408. PMC8877887, F2
Candidate Homo sapiens genes, from OCR of the figure and alias matching: PDC, IL21, IL10, STAT1, STAT2, CD4

Caption: The protective THαβ immunological pathway against prion infection.
